Pathway figure: Schematic illustration of CaSR maturation through the secretory pathway
Paper: Pharmacochaperone-Mediated Rescue of Calcium-Sensing Receptor Loss-of-Function Mutants. Elissa White, et al. Mol Endocrinol. 2009 Jul;23(7):1115-1123. PMC2703600, F7
Text mining of the figure suggests these Homo sapiens genes: TNFRSF9, TG, FURIN

Caption: Schematic illustration of CaSR maturation through the secretory pathway. Results from this report (bold) and a previous study () allow sorting of CaSR loss-of-function mutants into class Ia, which traffic to the Golgi and class Ib, which are not able to exit the endoplasmic reticulum. Class II mutants reach the plasma membrane and can also be divided into two categories: class IIa mutants exhibit some activity that can be enhanced by rescue with NPS R-568, whereas class IIb mutants are not able to activate signaling despite enhanced plasma membrane localization.
